Complex: MSP58-RINT1 complex
Species: Homo sapiens
Database: CORUM
Functions: regulation of ribosome biogenesis
Purification: two hybrid
Reference: PMID 27530925

Subunits (2):
- MCRS1 (microspherule protein 1): Microspherule protein 1
- RINT1 (RAD50 interactor 1): RAD50-interacting protein 1
